# Cefovecin sodium (JAN/USAN)
KEGG drug D01681

Properties:
* Formula: C17H18N5O6S2. Na
* Exact mass: 475.0596
* Mol weight: 475.48

Efficacy:
* Antibacterial (veterinary)

Targets:
* penicillin binding protein

Pathways of the targets:
* Peptidoglycan biosynthesis (ko00550)

Class:
* Antibacterial
* DG01710  beta-Lactam antibiotic
* DG01714  Cephalosporin skeleton group
* DG01488  Cephem
* DG01804  Oxyimino beta-lactam

Classification:
* Drug groups > Antibacterial > DG01710  beta-Lactam antibiotic > DG01714  Cephalosporin skeleton group > DG01488  Cephem
* Drug groups > Antibacterial > DG01804  Oxyimino beta-lactam
* Antimicrobials > Antibacterials > Cell wall biosynthesis inhibitor, beta-lactam > Other cephalosporin

Comment:
* Cephalosporins
* Same as: C13142

Cross-references:
* CAS: 141195-77-9
* PubChem: 7848744
* ChEBI: 31375
* LigandBox: D01681
* NIKKAJI: J1.797.497A
